L-valine biosynthesis in Cereibacter sphaeroides (strain ATCC 17029 / ATH 2.4.9) (Rhodobacter sphaeroides)

Class: Amino-acid biosynthesis

Sub-pathway: L-valine from pyruvate
Step 2 of 4: Ketol-acid reductoisomerase (NADP(+)), gene ilvC (Rsph17029_0514), UniProt A3PH14, EC 1.1.1.86
  (2R)-2,3-dihydroxy-3-methylbutanoate + NADP(+) = (2S)-2-acetolactate + NADPH + H(+) [RHEA:22068]
  (2R,3R)-2,3-dihydroxy-3-methylpentanoate + NADP(+) = (S)-2-ethyl-2-hydroxy-3-oxobutanoate + NADPH + H(+) [RHEA:13493]
  Cofactors: Mg(2+)
  Function: Involved in the biosynthesis of branched-chain amino acids (BCAA). Catalyzes an alkyl-migration followed by a ketol-acid reduction of (S)-2-acetolactate (S2AL) to yield (R)-2,3-dihydroxy-isovalerate. In the isomerase reaction, S2AL is rearranged via a Mg-dependent methyl migration to produce 3-hydroxy-3-methyl-2-ketobutyrate (HMKB). In the reductase reaction, this 2-ketoacid undergoes a metal-dependent reduction by NADPH to yield (R)-2,3-dihydroxy-isovalerate.
  Evidence for the pathway: by sequence model
Step 3 of 4: Dihydroxy-acid dehydratase, gene ilvD (Rsph17029_3801), UniProt A3PRB5, EC 4.2.1.9
  (2R)-2,3-dihydroxy-3-methylbutanoate => 3-methyl-2-oxobutanoate + H2O [RHEA:24809]
  (2R,3R)-2,3-dihydroxy-3-methylpentanoate => (S)-3-methyl-2-oxopentanoate + H2O [RHEA:27694]
  Cofactors: [2Fe-2S] cluster, Mg(2+)
  Function: Functions in the biosynthesis of branched-chain amino acids. Catalyzes the dehydration of (2R,3R)-2,3-dihydroxy-3-methylpentanoate (2,3-dihydroxy-3-methylvalerate) into 2-oxo-3-methylpentanoate (2-oxo-3-methylvalerate) and of (2R)-2,3-dihydroxy-3-methylbutanoate (2,3-dihydroxyisovalerate) into 2-oxo-3-methylbutanoate (2-oxoisovalerate), the penultimate precursor to L-isoleucine and L-valine, respectively.
  Evidence for the pathway: by sequence model
